CDP-paratose biosynthesis (MetaCyc pathway; reactions matched in BKMS-react)

- CDP-paratose synthase (EC 1.1.1.342): CDP-alpha-D-paratose + NADP+ = CDP-4-dehydro-3,6-dideoxy-alpha-D-glucose + NADPH + H+
   note: natural substrates
   ids: KEGG R04265; MetaCyc RXN-9159; BRENDA BR50235
Gene names in square brackets are Swiss-Prot proteins with that EC number.